Regulated entity: LRP6
Type: protein
Organism: Homo sapiens
Identifier: O75581
Protein name: Low-density lipoprotein receptor-related protein 6

Curated causal relations that act on it:
- CDK14 (Cyclin-dependent kinase 14) up-regulates the activity of LRP6.
  Evidence (PMID 24794231): Compared with the wild-type CDK14, CDK14D256A mutant showed 2-fold reduced phosphorylation of LRP6 at Ser-1490, a known substrate of the CDK14/CCNY complex  It is also reported to be required for maximal phosphorylation of LRP6 on Ser 1490 and activation of Wnt signaling
- KREMEN1 (Kremen protein 1) up-regulates LRP6 (indirect).
  Evidence (PMID 12050670; Homo sapiens): Dkk1 has been shown to inhibit wnt signalling by binding to and antagonizing lrp5/6. Here we show that the transmembrane proteins kremen1 and kremen2 are high-affinity dkk1 receptors that functionally cooperate with dkk1 to block wnt/beta-catenin signalling.
- MACF1 (Microtubule-actin cross-linking factor 1, isoforms 1/2/3/4/5) up-regulates LRP6 (indirect).
  Evidence (PMID 16815997; Homo sapiens, neuron): Macf1 appeared to be involved in the translocation and subsequent binding of the axin complex to lrp6 at the cell membrane.
- PIP5K1A (Phosphatidylinositol 4-phosphate 5-kinase type-1 alpha) up-regulates LRP6 (indirect).
  Evidence (PMID 18772438; Homo sapiens): Wnt3a stimulates the formation of phosphatidylinositol 4,5-bisphosphates [ptdins (4,5)p2] through frizzled and dishevelled, the latter of which directly interacted with and activated pip5ki. In turn, ptdins (4,5)p2 regulated phosphorylation of lrp6 at thr1479 and ser1490
- PIPP (small molecule) up-regulates LRP6 (indirect).
  Evidence (PMID 18772438; Homo sapiens): Wnt3a stimulates the formation of phosphatidylinositol 4,5-bisphosphates [ptdins (4,5)p2] through frizzled and dishevelled, the latter of which directly interacted with and activated pip5ki. In turn, ptdins (4,5)p2 regulated phosphorylation of lrp6 at thr1479 and ser1490
- AMER1 (APC membrane recruitment protein 1) up-regulates the activity of LRP6 by binding.
  Evidence (PMID 21304492; Homo sapiens, HEK-293 cell): Knockdown of Amer1 reduces Wnt-induced LRP6 phosphorylation, Axin translocation to the plasma membrane and formation of LRP6 signalosomesThe generation of PtdIns(4,5)P2 in regions of receptor activity triggers the recruitment of Amer1 proteins, which in turn promote LRP6 phosphorylation by recruiting Axin/GSK3_ and CK1gamma to LRP6.
- CAPRIN2 (Caprin-2) up-regulates LRP6 by binding.
  Evidence (PMID 19619488; Homo sapiens): A cytoplasmic protein in vertebrates, referred to as caprin-2, binds to lrp6 and facilitates lrp6 phosphorylation by gsk3
- CAV1 (Caveolin-1) up-regulates LRP6 by binding.
  Evidence (PMID 16890161; Homo sapiens): Overall, our data suggest that wnt-3a triggers the interaction of lrp6 with caveolin and promotes recruitment of axin to lrp6 phosphorylated by glycogen synthase kinase-3beta and that caveolin thereby inhibits the binding of beta-catenin to axin.
- CCN2 (CCN family member 2) up-regulates LRP6 by binding.
  Evidence (PMID 18528331; Homo sapiens): Igfbp-4 physically interacted with a wnt receptor, frizzled 8 (frz8), and a wnt co-receptor, low-density lipoprotein receptor-related protein 6 (lrp6), and inhibited the binding of wnt3a to frz8 and lrp6.
- CDH1 (Cadherin-1) up-regulates LRP6 by binding.
  Evidence (PMID 20940130; Homo sapiens): P12Beta-catenin_ also associates to the_ wnt_ co-receptor lrp5/6, an interaction mediated by e-cadherin.
- DVL1 (Segment polarity protein dishevelled homolog DVL-1) up-regulates the activity of LRP6 by binding.
  Evidence (PMID 17569865; Homo sapiens): The scaffold protein dishevelled (dvl) is required for lrp6 phosphorylation and aggregation. We propose that wnts induce coclustering of receptors and dvl in lrp6-signalosomes, which in turn triggers lrp6 phosphorylation to promote axin recruitment and beta-catenin stabilization.
- DVL2 (Segment polarity protein dishevelled homolog DVL-2) up-regulates the activity of LRP6 by binding.
  Evidence (PMID 10196136; Homo sapiens, L-929 cell): Dvl is required for lrp6 phosphorylation, which is essential for subsequent steps of signal transduction.
- FZD2 (Frizzled-2) up-regulates the activity of LRP6 by binding.
  Evidence (PMID 18077588; Homo sapiens): Here we show that both Fz and Dvl functions are critical for Wnt-induced Lrp6 phosphorylation through Fz-Lrp6 interaction.
- FZD4 (Frizzled-4) up-regulates the activity of LRP6 by binding.
  Evidence (PMID 18077588; Homo sapiens): Here we show that both Fz and Dvl functions are critical for Wnt-induced Lrp6 phosphorylation through Fz-Lrp6 interaction.
- FZD5 (Frizzled-5) up-regulates the activity of LRP6 by binding.
  Evidence (PMID 18077588; Homo sapiens): Here we show that both Fz and Dvl functions are critical for Wnt-induced Lrp6 phosphorylation through Fz-Lrp6 interaction.
- FZD8 (Frizzled-8) up-regulates the activity of LRP6 by binding.
  Evidence (PMID 21078818; Homo sapiens, SAOS-2 cell): Ligands such as Wnt1, Wnt3a, and Wnt8 couple the seven-transmembrane domain receptor Frizzled (Fzd) and the single-membrane-spanning low-density receptor-related protein 5/6 (LRP5/6) to activate Wnt–Beta-catenin signaling.
- PTH1R (Parathyroid hormone/parathyroid hormone-related peptide receptor) up-regulates LRP6 by binding.
  Evidence (PMID 23151663; Homo sapiens): Parathyroid hormone (pth) binding to its receptor pth1r induces association of the pthpth1r complex with lrp6and phosphorylation of pppsp sites by protein kinase_ a, which in turn triggers wnt.
- WNT1 (Proto-oncogene Wnt-1) up-regulates the activity of LRP6 by binding.
  Evidence (PMID 21078818; Homo sapiens, HEK-293 cell): Ligands such as wnt1, wnt3a, and wnt8 couple the seventransmembrane domain receptor frizzled (fzd) and the single-membrane-spanning low-density receptor-related protein 5/6 (lrp5/6) to activate wnt?Beta-catenin signaling.
- WNT10A (Protein Wnt-10a) up-regulates LRP6 by binding.
  Evidence (PMID 15578921; Homo sapiens): Wnt proteins bind to the frizzled receptors and lrp5/6 co-receptors, and through stabilizing the critical mediator betBeta-catenin, initiate a complex signaling cascade that plays an important role in regulating cell proliferation and differentiation.
- WNT10B (Protein Wnt-10b) up-regulates the activity of LRP6 by binding.
  Evidence (PMID 15578921; Homo sapiens): Wnt proteins bind to the frizzled receptors and lrp5/6 co-receptors, and through stabilizing the critical mediator betBeta-catenin, initiate a complex signaling cascade that plays an important role in regulating cell proliferation and differentiation.
- WNT11 (Protein Wnt-11) up-regulates the activity of LRP6 by binding.
  Evidence (PMID 15578921; Homo sapiens): Wnt proteins bind to the frizzled receptors and lrp5/6 co-receptors, and through stabilizing the critical mediator betBeta-catenin, initiate a complex signaling cascade that plays an important role in regulating cell proliferation and differentiation.
- WNT16 (Protein Wnt-16) up-regulates LRP6 by binding.
  Evidence (PMID 15578921; Homo sapiens): Wnt proteins bind to the frizzled receptors and lrp5/6 co-receptors, and through stabilizing the critical mediator betBeta-catenin, initiate a complex signaling cascade that plays an important role in regulating cell proliferation and differentiation.
- WNT2 (Protein Wnt-2) up-regulates LRP6 by binding.
  Evidence (PMID 15578921; Homo sapiens): Wnt proteins bind to the frizzled receptors and lrp5/6 co-receptors, and through stabilizing the critical mediator betBeta-catenin, initiate a complex signaling cascade that plays an important role in regulating cell proliferation and differentiation.
- WNT3 (Proto-oncogene Wnt-3) up-regulates LRP6 by binding.
  Evidence (PMID 15578921; Homo sapiens): Wnt proteins bind to the frizzled receptors and lrp5/6 co-receptors, and through stabilizing the critical mediator betBeta-catenin, initiate a complex signaling cascade that plays an important role in regulating cell proliferation and differentiation.
- WNT3A (Protein Wnt-3a) up-regulates the activity of LRP6 by binding.
  Evidence (PMID 21078818; Homo sapiens, HEK-293 cell): Ligands such as wnt1, wnt3a, and wnt8 couple the seventransmembrane domain receptor frizzled (fzd) and the single-membrane-spanning low-density receptor-related protein 5/6 (lrp5/6) to activate wnt?Beta-catenin signaling.All the frizzled genes studied have
  Evidence (PMID 16890161; Homo sapiens, HeLa-S3 cell): Here, we present evidence that lrp6 is internalized with caveolin and that the components of this endocytic pathway are required not only for wnt-3a-induced internalization of lrp6 but also for accumulation of beta-catenin.
  Evidence (PMID 15578921; Homo sapiens): Wnt proteins are a large family of secreted glycoproteins. Wnt proteins bind to the Frizzled receptors and LRP5/6 co-receptors, and through stabilizing the critical mediator betBeta-catenin, initiate a complex signaling cascade that plays an important role in regulating cell proliferation and differentiation.
- WNT4 (Protein Wnt-4) up-regulates LRP6 by binding.
  Evidence (PMID 15578921; Homo sapiens): Wnt proteins bind to the frizzled receptors and lrp5/6 co-receptors, and through stabilizing the critical mediator betBeta-catenin, initiate a complex signaling cascade that plays an important role in regulating cell proliferation and differentiation.
- WNT5A (Protein Wnt-5a) up-regulates the activity of LRP6 by binding.
  Evidence (PMID 15578921; Homo sapiens): Wnt proteins bind to the frizzled receptors and lrp5/6 co-receptors, and through stabilizing the critical mediator betBeta-catenin, initiate a complex signaling cascade that plays an important role in regulating cell proliferation and differentiation.
- WNT5B (Protein Wnt-5b) up-regulates LRP6 by binding.
  Evidence (PMID 15578921; Homo sapiens): Wnt proteins bind to the frizzled receptors and lrp5/6 co-receptors, and through stabilizing the critical mediator betBeta-catenin, initiate a complex signaling cascade that plays an important role in regulating cell proliferation and differentiation.
- WNT7A (Protein Wnt-7a) up-regulates the activity of LRP6 by binding.
  Evidence (PMID 15578921; Homo sapiens): Wnt proteins bind to the frizzled receptors and lrp5/6 co-receptors, and through stabilizing the critical mediator betBeta-catenin, initiate a complex signaling cascade that plays an important role in regulating cell proliferation and differentiation.
- WNT8B (Protein Wnt-8b) up-regulates LRP6 by binding.
  Evidence (PMID 15578921; Homo sapiens): Wnt proteins bind to the frizzled receptors and lrp5/6 co-receptors, and through stabilizing the critical mediator betBeta-catenin, initiate a complex signaling cascade that plays an important role in regulating cell proliferation and differentiation.
- WNT9A (Protein Wnt-9a) up-regulates LRP6 by binding.
  Evidence (PMID 15578921; Homo sapiens): Wnt proteins bind to the frizzled receptors and lrp5/6 co-receptors, and through stabilizing the critical mediator betBeta-catenin, initiate a complex signaling cascade that plays an important role in regulating cell proliferation and differentiation.
- WNT9B (Protein Wnt-9b) up-regulates LRP6 by binding.
  Evidence (PMID 20093360; Homo sapiens): We find that wnt9b binds to a different part of the lrp6 extracellular domain
- Wnt (protein family: WNT10B, WNT7A, WNT9A, WNT9B, WNT11, WNT1, WNT2, WNT5A, WNT3, WNT3A, WNT4, WNT7B, WNT2B, WNT8B, WNT10A, WNT8A, WNT5B, WNT16, WNT6) up-regulates the activity of LRP6 by binding.
  Evidence (PMID 15578921; Homo sapiens): Wnt proteins bind to the frizzled receptors and lrp5/6 co-receptors, and through stabilizing the critical mediator betBeta-catenin, initiate a complex signaling cascade that plays an important role in regulating cell proliferation and differentiation.
- CDK14 (Cyclin-dependent kinase 14) up-regulates LRP6 by phosphorylation at Ser1490 (AILNPPPsPATERSH).
  Evidence (PMID 20059949; Homo sapiens): Low-density lipoprotein receptor related proteins 5 and 6 (lrp5/6) are transmembrane receptors that initiate wnt/beta-catenin signaling. Phosphorylation of pppsp motifs in the lrp6 cytoplasmic domain is crucial for signal transduction. Using a kinome-wide rnai screen, we show that pppsp phosphorylation requires the drosophila cyclin-dependent kinase (cdk) l63. L63 and its vertebrate homolog pftk are regulated by the membrane tethered g2/m cyclin, cyclin y, which mediates binding to and phosphorylation of lrp6.
- CSNK1A1 (Casein kinase I isoform alpha) up-regulates LRP6 by phosphorylation at Thr1493 (NPPPSPAtERSHYTM).
  Evidence (PMID 16341017; Homo sapiens): We show that wnt induces sequential phosphorylation of lrp6 by gsk3 and casein kinase 1, and this dual phosphorylation promotes the engagement of lrp6 with the scaffolding protein axin.
  Evidence (PMID 16341017; Homo sapiens): We show that wnt induces sequential phosphorylation of lrp6 by gsk3 and casein kinase 1, and this dual phosphorylation promotes the engagement of lrp6 with the scaffolding protein axin.Site ii, like site i, was phosphorylated, as detected by means of a phospho-specific antibody (ab1493, for phosphorylated t1493 in lrp6)
- CSNK1A1L (Casein kinase I isoform alpha-like) up-regulates LRP6 by phosphorylation.
  Evidence (PMID 19293931; Homo sapiens): Ck1 also phosphorylates lrp6 at the second ser residue in the pppspxs motif ck1_ in the lrp5/e-cadherin/p120-catenin complex temporally coincides with p120-catenin phosphorylation in ser268. moreover, and considering the close similarity between the catalytic domains of ck1_ and ck1_, it is possible that ck1_ is indeed responsible for the phosphorylation at ser1420 and ser1430 in lrp5/6 that negatively affects wnt signaling by still not defined mechanisms
  Evidence (PMID 21606194; Homo sapiens): Ck1 also phosphorylates lrp6 at the second ser residue in the pppspxs motif ck1_ in the lrp5/e-cadherin/p120-catenin complex temporally coincides with p120-catenin phosphorylation in ser268. moreover, and considering the close similarity between the catalytic domains of ck1_ and ck1_, it is possible that ck1_ is indeed responsible for the phosphorylation at ser1420 and ser1430 in lrp5/6 that negatively affects wnt signaling by still not defined mechanisms
- CSNK1D (Casein kinase I isoform delta) up-regulates the activity of LRP6 by phosphorylation at Thr1479 (SSSSTKGtYFPAILN), Thr1493 (NPPPSPAtERSHYTM).
  Evidence (PMID 35487243; Homo sapiens): Central to WNT signalosome formation is phosphorylation of LRP6 at multiple sites, with GSK3β phosphorylating LRP6 at S1490 and CK1 family members phosphorylating LRP6 at T1479 and T1493
- CSNK1E (Casein kinase I isoform epsilon) up-regulates LRP6 by phosphorylation at Ser1430 (LGYVPHPsSLSGSLP), Ser1420 (YVVHGPAsVPLGYVP).
  Evidence (PMID 16513652; Homo sapiens): We find that ckiepsilon binds to lrp5 and lrp6 in vitro and in vivo and identify three ckiepsilon-specific phosphorylation sites in lrp6. Two of the identified phosphorylation sites, ser1420 and ser1430, influence wnt signaling in vivo,
- CSNK1G1 (Casein kinase I isoform gamma-1) up-regulates LRP6 by phosphorylation at Thr1479 (SSSSTKGtYFPAILN).
  Evidence (PMID 16341016; Homo sapiens): Ck1gamma is associated with lrp6, which has multiple, modular ck1 phosphorylation sites. Wnt treatment induces the rapid ck1gamma-mediated phosphorylation of these sites within lrp6
- CSNK1G3 (Casein kinase I isoform gamma-3) up-regulates the activity of LRP6 by phosphorylation at Thr1493 (NPPPSPAtERSHYTM), Thr1479 (SSSSTKGtYFPAILN).
  Evidence (PMID 35487243; Homo sapiens): Central to WNT signalosome formation is phosphorylation of LRP6 at multiple sites, with GSK3β phosphorylating LRP6 at S1490 and CK1 family members phosphorylating LRP6 at T1479 and T1493
- CyclinY/CDK14 (complex: CDK14, CCNY) up-regulates the activity of LRP6 by phosphorylation at Ser1490 (AILNPPPsPATERSH).
  Evidence (PMID 24794231; Homo sapiens, Hep-G2 cell): Compared with the wild-type CDK14, CDK14D256A mutant showed 2-fold reduced phosphorylation of LRP6 at Ser-1490, a known substrate of the CDK14/CCNY complex  It is also reported to be required for maximal phosphorylation of LRP6 on Ser 1490 and activation of Wnt signaling
- ERK1/2 (protein family: MAPK3, MAPK1) up-regulates LRP6 by phosphorylation.
  Evidence (PMID 20974802; Homo sapiens): We show that several proline-directed mitogen-activated protein kinases (mapks), such as p38, erk1/2, and jnk1 are sufficient and required for the phosphorylation of ppps/tp motifs of lrp6.
- GRK5 (G protein-coupled receptor kinase 5) up-regulates LRP6 by phosphorylation.
  Evidence (PMID 2787365; Homo sapiens): we found that g protein-coupled receptor kinases 5 and 6 (grk5/6), traditionally known to phosphorylate and desensitize 7tm g protein-coupled receptors, directly phosphorylate the pppsp motifs on single transmembrane lrp6 and regulate wnt/lrp6 signaling
- GRK6 (G protein-coupled receptor kinase 6) up-regulates the activity of LRP6 by phosphorylation.
  Evidence (PMID 19801552; Homo sapiens): In contrast to the GRK5 and GRK6 stimulated activity of wild-type LRP6, the LRP6 M5 mutant failed to respond to the expression of GRK5 or GRK6 (XREF_FIG C) by increased TOPflash reporter activity, indicating that PPPSP motifs are indispensable for GRK5- and GRK6 mediated LRP6 activation. Our findings that GRK5 and GRK6 phosphorylate the single membrane-spanning receptor LRP6 on defined serine/threonine sites ( i.e. serine 1490) within proline-rich PPPSP motifs and thereby activate LRP6 are important and interesting in two respects.
- GSK3A (Glycogen synthase kinase-3 alpha) up-regulates the activity of LRP6 by phosphorylation at Ser1490 (AILNPPPsPATERSH).
  Evidence (PMID 35487243; Homo sapiens): Central to WNT signalosome formation is phosphorylation of LRP6 at multiple sites, with GSK3β phosphorylating LRP6 at S1490 and CK1 family members phosphorylating LRP6 at T1479 and T1493
- GSK3B (Glycogen synthase kinase-3 beta) up-regulates the activity of LRP6 by phosphorylation at Ser1490 (AILNPPPsPATERSH); acting in GSK3B/Axin/APC.
  Evidence (PMID 16341017; Homo sapiens): Glycogen synthase kinase 3 (gsk3), which is known for its inhibitory role in wnt through the promotion of beta-catenin phosphorylation and degradation, mediates the phosphorylation and activation of lrp6. We show that wnt induces sequential phosphorylation of lrp6 by gsk3 and casein kinase 1, and this dual phosphorylation promotes the engagement of lrp6 with the scaffolding protein axin.
- GSK3B/Axin/APC (complex: AXIN1, APC, GSK3B) up-regulates the activity of LRP6 by phosphorylation at Ser1490 (AILNPPPsPATERSH).
  Evidence (PMID 16341017; Mus musculus, MEF cell): Glycogen synthase kinase 3 (gsk3), which is known for its inhibitory role in wnt through the promotion of beta-catenin phosphorylation and degradation, mediates the phosphorylation and activation of lrp6. We show that wnt induces sequential phosphorylation of lrp6 by gsk3 and casein kinase 1, and this dual phosphorylation promotes the engagement of lrp6 with the scaffolding protein axin.
- Gbeta (protein family: GNB5, GNB3, GNB1, GNB2, GNB4) up-regulates LRP6 by phosphorylation.
  Evidence (PMID 20974802; Homo sapiens; inferred from 70% family members): We show that several proline-directed mitogen-activated protein kinases (mapks), such as p38, erk1/2, and jnk1 are sufficient and required for the phosphorylation of ppps/tp motifs of lrp6.
- MAPK1 (Mitogen-activated protein kinase 1) up-regulates LRP6 by phosphorylation.
  Evidence (PMID 20974802; Homo sapiens): We show that several proline-directed mitogen-activated protein kinases (mapks), such as p38, erk1/2, and jnk1 are sufficient and required for the phosphorylation of ppps/tp motifs of lrp6. External stimuli, which control the activity of mapks, such as phorbol esters and fibroblast growth factor 2 (fgf2) control the choice of the lrp6-ppps/tp kinase and regulate the amplitude of lrp6 phosphorylation and wnt/beta-catenin-dependent transcription.
- MAPK3 (Mitogen-activated protein kinase 3) up-regulates LRP6 by phosphorylation.
  Evidence (PMID 20974802; Homo sapiens): We show that several proline-directed mitogen-activated protein kinases (mapks), such as p38, erk1/2, and jnk1 are sufficient and required for the phosphorylation of ppps/tp motifs of lrp6.
- MAPK8 (Mitogen-activated protein kinase 8) up-regulates LRP6 by phosphorylation.
  Evidence (PMID 20974802; Homo sapiens, HEK-293 cell): We show that several proline-directed mitogen-activated protein kinases (mapks), such as p38, erk1/2, and jnk1 are sufficient and required for the phosphorylation of ppps/tp motifs of lrp6. External stimuli, which control the activity of mapks, such as phorbol esters and fibroblast growth factor 2 (fgf2) control the choice of the lrp6-ppps/tp kinase and regulate the amplitude of lrp6 phosphorylation and wnt/beta-catenin-dependent transcription.
- PKA (protein family: PRKACA, PRKACG, PRKACB) up-regulates the activity of LRP6 by phosphorylation at Thr1548 (YAPSRRMtSVATAKG).
  Evidence (PMID 21406690; in vitro): PKA phosphorylated LRP6, which enhanced the binding of Gα(s) to LRP6, its localization to the plasma membrane, and the production of cAMP in response to PTH. Only alteration of Thr1548 abolished the phosphorylation of LRP6C by PKA (Fig. 6B), and mass spectrometry analysis confirmed that Thr1548 was the PKA phosphorylation site in LRP6C (fig. S1).
- PRKACA (cAMP-dependent protein kinase catalytic subunit alpha) up-regulates the activity of LRP6 by phosphorylation.
  Evidence (PMID 18981475; Rattus norvegicus, osteoblast): These results suggest that camppka activation is involved in activation of lrp6(...) our results demonstrate that lrp6 can be directly phosphorylated by pka catalytic subunit.
- SIK2 (Serine/threonine-protein kinase SIK2) up-regulates the activity of LRP6 by phosphorylation at Ser1490 (AILNPPPsPATERSH).
  Evidence (PMID 35277657; Homo sapiens, breast cancer stem cell): Mechanistically, SIK2, phosphorylated by CK1α, directly phosphorylated LRP6 in a SIK2 kinase activity-dependent manner, leading to Wnt/β-catenin signaling pathway activation.
- MEST (Mesoderm-specific transcript homolog protein) down-regulates the activity of LRP6 (indirect).
  Evidence (PMID 21375506; Homo sapiens): Mest/Peg1 inhibited maturation of LRP6 by controlling the glycosylation of LRP6. Knockdown of Mest/Peg1, which might enhance Wnt signalling, blocked adipogenic differentiation of 3T3-L1 cells
- DAB2 (Disabled homolog 2) down-regulates LRP6 by binding.
  Evidence (PMID 22491013; Homo sapiens): Wnt stimulation induces the casein kinase 2 (ck2)-dependent phosphorylation of lrp6 at s1579, promoting its binding to dab2 and internalization with clathrin.
- DKK1 (Dickkopf-related protein 1) down-regulates LRP6 by binding.
  Evidence (PMID 11448771; Homo sapiens): We report that dkk-1 is a high-affinity ligand for lrp6 and inhibits wnt signaling by preventing fz-lrp6 complex formation induced by wnt. Dkk1 has been shown to inhibit wnt by binding to and antagonizing lrp5/6.
- KREMEN2 (Kremen protein 2) down-regulates LRP6 by binding.
  Evidence (PMID 12050670; Homo sapiens): Here we show that the transmembrane proteins kremen1 and kremen2 are high-affinity dkk1 receptors that functionally cooperate with dkk1 to block wnt/beta-catenin signalling. Kremen2 forms a ternary complex with dkk1 and lrp6, and induces rapid endocytosis and removal of the wnt receptor lrp6 from the plasma membrane.
- SRC (Proto-oncogene tyrosine-protein kinase Src) down-regulates the activity of LRP6 by phosphorylation.
  Evidence (PMID 25391905; Homo sapiens): Both Src and Fer associate with LRP6 and phosphorylate LRP6 directly. Wnt3a treatment of cells enhances tyrosine phosphorylation of endogenous LRP6 and, mechanistically, Src reduces cell surface LRP6 levels and disrupts LRP6 signalosome formation.
- has-mir-126-3p (microRNA) represses the expression of LRP6 by post transcriptional regulation.
  Evidence (PMID 25240815; Homo sapiens): These results provided strong evidence that LRP6 is a target of miR-126-3p in HCC and mediates the metastasis function of miR-126-3p in HCC.   MiR-126-3p inhibits HCC metastasis by directly targeting LRP6.
  Evidence (PMID 23811937; Mus musculus): To understand the role of LRP6 in miR-126-mediated Wnt/β-catenin signaling pathway, we examined the downstream gene expression after CVB3 infection. We confirmed that miR-126 mimetic suppressed LRP6 expression
- hsa-miR-183-5p (microRNA) represses the expression of LRP6 by post transcriptional regulation.
  Evidence (PMID 29402412; Homo sapiens, MG-63 cell): Taken together, these data indicate that miR-183 down-regulates LRP6 expression by directly targeting its 3'-UTR.
- hsa-miR-202-5p (microRNA) represses the expression of LRP6 by post transcriptional regulation.
  Evidence (PMID 24704686; Homo sapiens, Hep-G2 cell): Taken together, our results suggested that LRP6 mRNA is a direct target of miR-202 in HCC cells.
- hsa-miR-513c-5p (microRNA) represses the expression of LRP6 by post transcriptional regulation.
  Evidence (PMID 26063413; Homo sapiens, SNB-19 cell): A luciferase reporter assay demonstrated that the downregulation of LRP6 was mediated by miR‑513c through the LRP6 3'‑UTR. These results demonstrated that LRP6 is a bona fide target of miR‑513c.  LRP6 is a direct target of miRNA‑513c.
- hsa-miR-610 (microRNA) represses the expression of LRP6 by post transcriptional regulation.
  Evidence (PMID 25491321; Homo sapiens, BEL-7404 cell): Results indicate that miR-610 negatively regulated these proteins via directly binding to their 3'UTRs. These data further confirm that miR-610 suppresses HCC cell tumorigenicity by inhibiting the activity of β-catenin via targeting LRP6 and TBL1X.
- ZNRF3 (E3 ubiquitin-protein ligase ZNRF3) down-regulates LRP6 by ubiquitination.
  Evidence (PMID 22575959; Homo sapiens): Znrf3 is associated with the wnt receptor complex, and inhibits wnt by promoting the turnover of frizzled and lrp6. Frizzled receptors are regu__lated by cycles of ubiquitylation and deubiquitylation, and znrf3 and rnf43 act as frizzled ubiquitin ligases, removing frizzled and possibly lrp6 from the plasma membrane.
  Evidence (PMID 23151663; Homo sapiens): Znrf3 is associated with the wnt receptor complex, and inhibits wnt by promoting the turnover of frizzled and lrp6. Frizzled receptors are regu__lated by cycles of ubiquitylation and deubiquitylation, and znrf3 and rnf43 act as frizzled ubiquitin ligases, removing frizzled and possibly lrp6 from the plasma membrane.
- ZNRF3 (E3 ubiquitin-protein ligase ZNRF3) down-regulates the quantity of LRP6 by ubiquitination.
  Evidence (PMID 22575959; Homo sapiens, HEK-293 cell): Here we show that the cell-surface transmembrane E3 ubiquitin ligase zinc and ring finger 3 (ZNRF3) and its homologue ring finger 43 (RNF43) are negative feedback regulators of Wnt signalling. ZNRF3 is associated with the Wnt receptor complex, and inhibits Wnt signalling by promoting the turnover of frizzled and LRP6.